Gene cluster studied by experiment.
Organism: Geobacillus stearothermophilus
Genome: DQ868502, 1562-38010
Loci: ACE73663.1-ACE73687.1
Evidence: isothermal calorimetric titration, electrophoretic mobility shift assay, Northern Blot
PMID: 21460081

Genes in order:

araP, 1-1008 (+): transporter, TC 3.A.1.2.20
araS, 1042-2817 (+): transporter, TC 8.A.59.2.1
araT, 2965-4179 (+): signal transduction protein, Response_reg,HTH_18
transposase, 5108-6568 (-)
araE, 4358-5446 (+): transporter, TC 3.A.1.2.5
IE1, 6810-8177 (+)
araG, 8627-10168 (+): transporter, TC 3.A.1.2.5
araH, 10170-11393 (+): transporter, TC 3.A.1.2.5
araR, 11699-12793 (+): signal transduction protein, GntR,Peripla_BP_3
araD, 12887-13573 (+)
araB, 13590-15284 (+)
araA, 15298-16791 (+)
abp, 17231-18079 (+)
abnB, 19589-20536 (+): CAZyme, GH43 + GH43_5
abnE, 20864-22228 (+): signal transduction protein, SBP_bac_1
abnF, 22315-23241 (+): transporter, TC 3.A.1.1.20
abnJ, 23241-24149 (+): transporter, TC 3.A.1.1.23
abnA, 24179-26725 (+): CAZyme, GH43 + GH43_4 + CBM54
abfB, 26989-28509 (+): CAZyme, GH51
abfA, 28836-30344 (+): CAZyme, GH51
araJ, 30408-31403 (+)
araK, 31422-32474 (+)
araL, 32479-33300 (+)
araM, 33381-34511 (+)
araN, 34521-36449 (+): CAZyme, GH127

Together, these records describe arabinan degradation locus of Geobacillus stearothermophilus (PUL0395).